One subsystem of OptFlux repository model iSR432, a genome-scale metabolic model of an organism that the file does not name: 1 reaction.

reaction | equation | compartment | EC | gene rule | PMID
xanthinetransportinviaprotonsymport | H+ [extraorganism] + Xanthine [extraorganism] -> H+ [cytosol] + Xanthine [cytosol] | several | - | - | -

Subsystem: Putative Transporters